Pathway: AMP biosynthesis via de novo pathway
Organism: Bordetella petrii (strain ATCC BAA-461 / DSM 12804 / CCUG 43448 / CIP 107267 / Se-1111R)

Class: Purine metabolism

Sub-pathway: AMP from IMP
Step 1 of 2: Adenylosuccinate synthetase, gene purA (Bpet2031), UniProt A9IK82, EC 6.3.4.4
  IMP + L-aspartate + GTP = N(6)-(1,2-dicarboxyethyl)-AMP + GDP + phosphate + 2 H(+) [RHEA:15753]
  Cofactors: Mg(2+)
  Location: Cytoplasm
  Function: Plays an important role in the de novo pathway of purine nucleotide biosynthesis. Catalyzes the first committed step in the biosynthesis of AMP from IMP.
  Evidence for the pathway: by sequence model
